Relations of Homo sapiens 1-phosphatidyl-1D-myo-inositol 3,5-bisphosphate(5-) in Recon X, through Pathway Commons
These relations were computed from reaction records, so a cited paper may support only one of the underlying steps.

1-phosphatidyl-1D-myo-inositol 3,5-bisphosphate(5-) is produced from 1-phosphatidyl-1D-myo-inositol 3,4,5-trisphosphate(7-) [PMID 7556092, 9211928, 10231032, 10358929, 11493657, 19875726 and 2 more]; 1-phosphatidyl-1D-myo-inositol 3-phosphate(3-) [PMID 9211928, 9660759, 10231032, 10358929, 10419465, 10567352 and 5 more]; 1-phosphatidyl-1D-myo-inositol 5-phosphate(3-) [PMID 7556092, 9043658, 9211928, 10358929, 11493657].
1-phosphatidyl-1D-myo-inositol 3,5-bisphosphate(5-) is used to produce 1-phosphatidyl-1D-myo-inositol 3,4,5-trisphosphate(7-) [PMID 7556092, 9211928, 10231032, 10358929, 11493657]; 1-phosphatidyl-1D-myo-inositol 3-phosphate(3-) [PMID 9211928, 10224048, 10231032, 10358929, 11084340, 11493657 and 3 more]; 1-phosphatidyl-1D-myo-inositol 5-phosphate(3-) [PMID 7556092, 9043658, 9211928, 10224048, 10358929, 11493657 and 18 more]; ATP(4-) [PMID 9043658, 9211928, 10231032, 10358929, 11493657].
1-phosphatidyl-1D-myo-inositol 3,5-bisphosphate(5-) reacts with ADP [PMID 9043658, 9211928, 10231032, 10358929, 11493657]; hydrogenphosphate [PMID 7556092].